Reaction: Double-Stranded-DNAs (MNXM732080) + H2O (WATER) = 2 Double-Stranded-DNA-with-terminal-PO4s (MNXM740849)
Not balanced or not checked.

The same reaction in each source database:
- ModelSEED: H2O + Double-Stranded-DNAs = 2 Double-Stranded-DNA-with-terminal-PO4s

Names: type II site-specific deoxyribonuclease
EC numbers: 3.1.21.4 (type II site-specific deoxyribonuclease)
Source identifiers: ModelSEED rxn42062
MetaNetX MNXR184395
